Simplified overview of inflammation-orchestrated signal transduction that induces pro-tumourigenic responses in glioblastoma
Interleukins in glioblastoma pathophysiology: implications for therapy. YT Yeung, et al. Br J Pharmacol. 2013 Feb;168(3):591-606. PMC3579281, Figure 1

Simplified overview of inflammation-orchestrated signal transduction that induces pro-tumourigenic responses in glioblastoma. GBM tissue and microenvironment contains high levels of IL-1β, IL-6 and IL-8. Binding of IL-6 and IL-8 to IL-6/gp130 complex and GPCRs (CXCR1/2), respectively, leads to the activation (phosphorylation) of JAK2 that stimulates rapid, transient activation of STAT3 transcription factor. PI3K–Akt pathway is also a downstream target of CXCR1/2. IL-1β via its receptor IL-1R is a well-known p38 MAPK and JNK activating cytokine. Upon activation, p38 MAPK and JNK induce the activation of key oncogenic transcription factors NFκB and AP-1 or post-transcriptional gene regulation. This includes p38 MAPK-dependent HuR-shuttling and Mnk1/2 activation, leading to the control of mRNA stability and protein translation. Via these mechanisms, inflammation-activated JAK2, p38 MAPK and JNK signalling pathways are linked to proliferation, invasiveness, angiogenesis, stemness and tumour growth in GBM pathophysiology. Furthermore, JAK2 and JNK2 are also activated by EGFR and constitutively active EGFRvIII. Persistent activation JAK2 and JNK2 pathways via these growth factor receptors possibly contributes to the inflammation-driven GBM progression.

Possible Homo sapiens genes, matched automatically to the figure's text: EGF, CXCR2, CXCR1, EGFR, JAK2, STAT3
